SMNDC1 (Homo sapiens): relations recorded in Comparative Toxicogenomics Database
Pathway Commons computed the links between genes from records about chemicals. Many just mean that two genes share a chemical or a treatment in the cited papers.

SMNDC1 has its state changed by OGA.
SMNDC1 is affected by Arsenic [PMID 25304211]; FR900359 [PMID 37730182]; Lactic Acid [PMID 30851411]; N(alpha)-methyl-L-tryptophan [PMID 31054353]; bisphenol A [PMID 37567409]; caffeine [PMID 35688186]; cisplatin [PMID 21151649, 27392435]; copper(II) sulfate [PMID 19020976, 19549813]; coumarin [PMID 35688186]; cyclosporin A [PMID 20106945, 25562108]; doxorubicin [PMID 29803840]; enzyme inhibitor [PMID 23301498]; fenpyroximate [PMID 33512557]; ivermectin [PMID 32959892]; ozone [PMID 35430440]; phenobarbital [PMID 19159669]; picoxystrobin [PMID 33512557]; ribonucleotide; rotenone [PMID 33512557]; tert-butyl hydroperoxide [PMID 15336504]; valproic acid [PMID 25979313, 29154799].